# PCDHA4
Organism: Homo sapiens
Protein name: Protocadherin alpha-4

Receptors in cell-cell communication lists:
- ITGB1 (Integrin beta-1): listed by NicheNet v2
- PCDHA4 (Protocadherin alpha-4): listed by CellChatDB v2; PCDH signalling; cell-cell contact; PMID 35253643, 32694982
- PCDHGB1 (Protocadherin gamma-B1): listed by NicheNet v1; predicted